SNHG27 (Homo sapiens): relations recorded in Comparative Toxicogenomics Database

SNHG27 is affected by O-methyleugenol [PMID 32234424].